Compound: Gardenin B
KEGG compound C15109
Also called: 5-Hydroxy-2-(4-methoxyphenyl)-6,7,8-trimethoxy-4H-1-benzopyran-4-one; 5-Hydroxy-4',6,7,8-tetramethoxyflavone; Demethyltangeretin

Properties
- Formula: C19H18O7
- Exact mass: 358.1053
- Mol weight: 358.34

Classification
- Lipids > PK  Polyketides > PK12 Flavonoids > PK1211 Flavones and Flavonols
- Phytochemical compounds > Flavonoids > Flavonoids > Flavones

Cross-references
- CAS: 2798-20-1
- PubChem: 17396106
- ChEBI: 79628
- LIPIDMAPS: LMPK12111451
- KNApSAcK: C00003883
- NIKKAJI: J94.492K
